Rac1 (Rac family small GTPase 1)
Mus musculus, PhosphoSitePlus regulatory sites

Protein type: G protein; G protein, monomeric; G protein, monomeric, Rho; Motility/polarity/chemotaxis
UniProt: P63001

Modified sites with a known effect (1):
- K147 ubiquitylation: PQGLAMAkEIGAVKY | domain Ras | function: protein degradation | process: cell motility, inhibited | note: regulates epithelial?mesenchymal transition (EMT) | PMID 22117219
